Rnf8 (MGI:MGI:1929069)
Organism: Mus musculus
Type: Gene Ontology causal activity model

Annotated activities:
- Rnf8 has ubiquitin protein ligase activity [PMID 19015238]